# Azelaic acid
KEGG compound C08261
Also called: Nonanedioic acid; 1,7-Heptanedicarboxylic acid

## Properties
* Formula: C9H16O4
* Exact mass: 188.1049
* Mol weight: 188.22

## Classification
* Lipids > FA  Fatty acyls > FA01 Fatty Acids and Conjugates > FA0117 Dicarboxylic acids

## Comment
* Same as: D03034

## Cross-references
* CAS: 123-99-9
* PubChem: 10460
* ChEBI: 48131
* LIPIDMAPS: LMFA01170054
* KNApSAcK: C00045634
* PDB-CCD: AZ1[PDBj]
* J-GLOBAL: J10.058G
